A KEGG ortholog group

## Functional classification
- KEGG Orthology (KO) > Not Included in Pathway or Brite > Unclassified: metabolism > Enzymes with EC numbers

Name of this ortholog: putative acetyltransferase
KEGG ortholog K03828
Symbol: yjgM
EC: 2.3.1.-

## Genes in model organisms
- Escherichia coli K-12 MG1655: yjgM

## Cross-references
- COG: COG0454
